2,3,3'-trichlorobiphenyl
Homo sapiens, Comparative Toxicogenomics Database, MeSH C559522

2,3,3'-trichlorobiphenyl analog results in increased activity of protein:
- NR1I3 (PMID 26231822)

2,3,3'-trichlorobiphenyl results in increased activity of protein:
- NR1I3 (PMID 26231822)
